L-Galactono-1,4-lactone + Acceptor <=> D-Galacturonolactone + Reduced acceptor
KEGG reaction R03257

[Equation]
L-Galactono-1,4-lactone + Acceptor <=> D-Galacturonolactone + Reduced acceptor

[Compounds]
- Acceptor (C00028)
- Reduced acceptor (C00030)
- L-Galactono-1,4-lactone (C01115, C6H10O6)
- D-Galacturonolactone (C06430, C6H8O6)

[Substrate-product pairs]
- L-Galactono-1,4-lactone / D-Galacturonolactone (RC00099)

[Comment]
- oxidoreduction
